Organism: Staphylococcus aureus (strain MW2)

Sub-pathway: AMP from ADP
Step 1 of 1: Adenylate kinase, gene adk (MW2148), UniProt P65202, EC 2.7.4.3
  AMP + ATP = 2 ADP [RHEA:12973]
  Location: Cytoplasm
  Function: Catalyzes the reversible transfer of the terminal phosphate group between ATP and AMP. Plays an important role in cellular energy homeostasis and in adenine nucleotide metabolism.
  Evidence for the pathway: by sequence model

Sub-pathway: AMP from adenine
Step 1 of 1: Adenine phosphoribosyltransferase, gene apt (MW1585), UniProt P68781, EC 2.4.2.7
  AMP + diphosphate = 5-phospho-alpha-D-ribose 1-diphosphate + adenine [RHEA:16609]
  Location: Cytoplasm
  Evidence for the pathway: by sequence model

Pathway: AMP biosynthesis via salvage pathway (purine metabolism) in Staphylococcus aureus (strain MW2).
